Organism: Homo sapiens

Steps, following the curated links (steps without a link are placed after those that make their inputs):

(1) GTPBP3 and MTO1 transform uridine-34 yielding 5-taurinomethyluridine-34 in tRNA
Equation: tRNA(Leu,Lys) containing U-34 => tRNA(Lys,Leu) containing 5-taurinomethylU-34
Location: mitochondrial matrix
Activated by: GTPBP3 | MTO1
A conserved pathway consisting of at least GTPBP3 (MSS1 in Saccharomyces cerevisiae, MnmE in Escherichia coli) and MTO1 (MTO1 in S. cerevisiae, MnmG in E. coli) modifies the wobble nucleotide uridine-34 in mitochondrial tRNA (Asano et al. 2018). In humans a methyl group and a taurine group (2-aminoethylsulfonic acid) are conjugated to the 5 position of the uracil ring (Suzuki et al. 2002). In yeast and E. coli a methyl group and a glycine group are conjugated, yielding 5-carboxymethylaminomethyluridine. The details of the reaction mechanism are unknown. Modification of the wobble nucleotide is required for efficient and accurate translation. Mutations in constituents of the pathway cause disease symptoms characteristic of mitochondrial dysfunction: lactic acidosis, hypertrophic cardiomyopathy, respiratory chain defect, and, in association with the A1555G mutation in 12S rRNA, deafness (Ghezzi et al. 2012, Baruffini et al. 2013, Tischner et al. 2015).
Where:
  tRNA(Leu,Lys) containing U-34 = any of tRNA(Leu) containing U-34, tRNA(Lys) containing U-34
  tRNA(Lys,Leu) containing 5-taurinomethylU-34 = any of tRNA(Lys) containing 5-taurinomethyluridine-34, tRNA(Leu) containing 5-taurinomethyluridine-34
References, PMID: 25552653, 29390138, 23929671, 22608499, 12456664
Follows, from another pathway: TRNT1 polymerizes CCA at the 3' end of pre-tRNA
Leads to: step 2

(2) TRMU (MTO2, MTU1) transfers a sulfur atom to 5-taurinomethyluridine-34 in tRNA
Equation: tRNA(Lys,Leu) containing 5-taurinomethylU-34 + L-Cys => tRNA(Lys,Leu) containing 5-taurinomethyl-2-thioU-34
Location: mitochondrial matrix
Catalyst: TRMU, tRNA-5-taurinomethyluridine 2-sulfurtransferase activity (EC 2.8.1.14)
TRMU (MTU1) transfers a sulfur atom from L-cysteine to the 2 position of 5-taurinomethyluridine-34 in tRNAs (Umeda et al. 2005, Sasarman et al. 2011). In Escherichia coli the sulfur is transferred along a relay system of proteins from L-cysteine to uridine. It is unknown if such a relay system also exists in humans. In yeast, mutations in MTU1, the homolog of TRMU act synergistically with mutations in the homologs of GTPBP3 and MTO1 to impair mitochondrial function (Umeda et al. 2005). In humans mutations in TRMU cause mitochondrial infantile liver disease (Zeharia et al. 2009, Gaignard et al. 2013), infantile respiratory chain disease (Boczonadi et al. 2013), and modify the severity of deafness associated with mutations in mitochondrial 12S rRNA (Guan et al. 2006), however abrogation of the thiouridylase function of TRMU may not be responsible for the phenotypes (Sasarman et al. 2011).
Where:
  L-Cys = L-cysteine zwitterion
  tRNA(Lys,Leu) containing 5-taurinomethyl-2-thioU-34 = any of tRNA(Lys) containing 5-taurinomethyl-2-thiouridine-34, tRNA(Leu) containing 5-taurinomethyl-2-thiouridine-34
References, PMID: 21890497, 15509579, 16826519, 23814040, 19732863, 23625533

(3) YRDC synthesizes threonylcarbamoyladenylate
Equation: CO2 + ATP + L-Thr => L-threonylcarbamoyladenylate
Location: mitochondrial matrix
Catalyst: YRDC, L-threonylcarbamoyladenylate synthase activity (EC 2.7.7.87)
In vitro, YRDC and OSGEPL1 catalyze the threonylcarbamoylation of adenosine-37 of 5 mitochondrial tRNAs: tRNA(Asn), tRNA(Ile), tRNA(Lys), tRNA(Ser)(AGY), tRNA(Thr) (Lin et al. 2018, reviewed in Su et al. 2022). YRDC and OSGEPL1 are also required for the reaction in vivo. Based on bacterial and yeast homologs, YRDC is believed to catalyze the formation of threonylcarbamoyladenylate from bicarbonate, L-threonine, and ATP. Threonylcarbamoyladenylate and tRNA are the substrates for OSGEPL1.
Where:
  L-Thr = L-threonine zwitterion
References, PMID: 36362385, 29760464
Leads to: step 4

(4) OSGEPL1 threonylcarbamoylates adenosine-37 in tRNA
Equation: L-threonylcarbamoyladenylate + tRNA(Asn,Ile,Lys,Ser,Thr) containing A-37 => tRNA(Asn,Ile,Lys,Ser,Thr) containing N(6)-threonylcarbamoylA-37
Location: mitochondrial matrix
Catalyst: OSGEPL1, tRNA N(6)-L-threonylcarbamoyladenine synthase activity (EC 2.3.1.234)
In vitro, YRDC and OSGEPL1 catalyze the threonylcarbamoylation of adenosine-37 of 5 mitochondrial tRNAs: tRNA(Asn), tRNA(Ile), tRNA(Lys), tRNA(Ser)(AGY), tRNA(Thr) (Lin et al. 2018, Zhou et al. 2020, reviewed in Su et al. 2022). YRDC and OSGEPL1 are also required for the reaction in vivo and loss of function of OSGEPL1 causes reduced translation efficiency, disrupted translation fidelity, and respiratory defects in human cells (Lin et al. 2018, Zhang et al. 2024). Deletion of Osgepl1 in mice also impairs mitochondrial translation (Zhang et al. 2024). OSGEPL1 threonylcarbamoylates the N6 position of adenosine-37 in 5 mitochondrial tRNAs using threonylcarbamoyladenosine produced by YRDC (Zhou et al. 2020).
Where:
  tRNA(Asn,Ile,Lys,Ser,Thr) containing A-37 = any of tRNA(Asn) containing A-37, tRNA(Lys) containing A-37, tRNA(Ser)(AGY) containing A-37, tRNA(Thr) containing A-37
  tRNA(Asn,Ile,Lys,Ser,Thr) containing N(6)-threonylcarbamoylA-37 = any of tRNA(Ile) containing N(6)-threonylcarbamoylA-37, tRNA(Lys) containing N(6)-threonylcarbamoylA-37, tRNA(Ser)(AGY) containing N(6)-threonylcarbamoylA-37, tRNA(Thr) containing N(6)-threonylcarbamoylA-37, tRNA(Asn) containing N(6)-threonylcarbamoylA-37
References, PMID: 32047918, 36362385, 29760464, 38227555

(5) TRMT61B methylates adenosine-58 in tRNA yielding 1-methyladenosine-58
Equation: SAM + tRNA(Leu,Lys,Ser) containing A-58 => tRNA(Leu,Lys,Ser) containing 1-methylA-58 + SAH
Location: mitochondrial matrix
Catalyst: TRMT61B tetramer, tRNA (adenine(58)-N1)-methyltransferase activity (EC 2.1.1.220)
A TRMT61B oligomer, probably a tetramer, transfers a methyl group from S-adenosylmethionine to the (N)1 position of adenosine-58 in 3 mitochondrial tRNAs (tRNA(Leu)(UUR), tRNA(Lys), tRNA(Ser(UCN)) (Chujo and Suzuki 2012).
Where:
  SAM = S-adenosyl-L-methionine zwitterion
  tRNA(Leu,Lys,Ser) containing A-58 = any of tRNA(Leu)(UUR) containing A-58, tRNA(Lys) containing A-58, tRNA(Ser)(UCN) containing A-58
  tRNA(Leu,Lys,Ser) containing 1-methylA-58 = any of tRNA(Leu)(UUR) containing 1-methylA-58, tRNA(Lys) containing 1-methylA-58, tRNA(Ser)(UCN) containing 1-methylA-58
  SAH = S-adenosyl-L-homocysteine zwitterion
  TRMT61B tetramer = complex of 4 TRMT61B
References, PMID: 23097428
Follows, from another pathway: SLC25A26 exchanges cytosolic AdoMet for mitochondrial AdoHcy; TRNT1 polymerizes CCA at the 3' end of pre-tRNA

(6) TRMT10C:HSD17B10 (TRMT10C:SDR5C1) of mitochondrial RNase P methylates guanosine-9 in tRNA yielding 1-methylguanosine-9
Equation: tRNA containing G-9 + SAM => tRNA containing 1-methylG-9 + SAH
Location: mitochondrial matrix
Catalyst: mtRNase P, tRNA (guanosine(9)-N1)-methyltransferase activity (active unit: TRMT10C:SDR5C1) (EC 2.1.1.221)
TRMT10C in TRMT10C:HSD17B10 (TRMT10C:SDR5C1), a subcomplex of the mitochondrial RNase P complex, methylates the 1 position of guanosine-9 in mitochondrial tRNAs (Vilardo et al. 2012). 5 of 22 mitochondrial tRNAs have a G9 residue. Methylation of G9 appears to be important for correct folding of tRNA. Mutations in the SDR5C1 dehydrogenase subunit of RNase P impair dehydrogenation, tRNA methylation, and tRNA processing, causing HSD10 disease, which is characterized by progressive neurodegeneration and cardiomyopathy (Vilardo and Rossmanith 2015).
Where:
  mtRNase P = complex of KIAA0391 (PRORP), TRMT10C, HSD17B10
References, PMID: 25925575, 23042678
Follows, from another pathway: SLC25A26 exchanges cytosolic AdoMet for mitochondrial AdoHcy; TRNT1 polymerizes CCA at the 3' end of pre-tRNA

(7) PUS1 isoform 1 isomerizes uridine-27, uridine-28 to pseudouridine residues in tRNA(Lys,Ser)
Equation: tRNA(Lys,Ser) containing U-27,U28 => tRNA(Lys,Ser) containing pseudoU-27,28
Location: mitochondrial matrix
Catalyst: PUS1-1, pseudouridine synthase activity (EC 5.4.99.12)
PUS1-1, the longer isoform of PUS1 located in the mitochondrion (Fernandez-Vizarra et al. 2007), converts uridine-27 and uridine-28 to pseudouridine residues in the anticodon stems of mitochondrial tRNA(Lys)(UUU) and tRNA(Ser)(UGA) (Patton et al. 2005, Fernandez-Vizarra et al. 2007, Sibert et al. 2008, Sibert and Patton 2012). Isomerization of uracil to pseudouridine creates an extra hydrogen bond donor and increases base stacking, acting to rigidify the RNA structure (reviewed in Charette and Gray 2000). As inferred from yeast Pus1p, PUS1 may also convert uridine to pseudouridine in other tRNAs and pre-tRNAs. Mutations in PUS1 cause mitochondrial myopathy and sideroblastic anemia (MLSA) (Bykhovskaya et al. 2004, Patton et al. 2005, Fernandez-Vizarra et al. 2007)
Where:
  tRNA(Lys,Ser) containing U-27,U28 = any of tRNA(Lys)(UUU) containing U-27,28, tRNA(Ser)(UGA) containing U-27,U28
  tRNA(Lys,Ser) containing pseudoU-27,28 = any of tRNA(Lys)(UUU) containing pseudoU-27,28, tRNA(Ser)(UGA) containing pseudoU-27,28
References, PMID: 15108122, 18648068, 17056637, 22102571, 15772074, 10902565
Follows, from another pathway: TRNT1 polymerizes CCA at the 3' end of pre-tRNA

(8) TRIT1 transfers dimethylallyl group to adenosine-37 of tRNA(Ser)
Equation: MT-TS1 (RNA) + dimethylallyl-PP => N6-dimethylallylA37-MT-TS1 (RNA) + PPi
Location: mitochondrial matrix
Catalyst: TRIT1, tRNA dimethylallyltransferase activity (EC 2.5.1.75)
TRIT1 transfers a dimethylallyl group (isopentenyl group) from dimethylallyl diphosphate to the N6 position of adenosine-37 in mitochondrial tRNA(Ser,UCN), yielding N6-dimethylallyladenosine-37 (N6-isopentenyladenosine-37) (Lamichhane et al. 2013, Yarham et al. 2014). TRIT1 modifies both cytosolic and mitochondrial tRNAs and a mutation in TRIT1 causes defects in mitochondrial protein synthesis and respiration (Yarham et al. 2014).
Where:
  dimethylallyl-PP = prenyl diphosphate(3-)
  N6-dimethylallylA37-MT-TS1 (RNA): with N(6)-dimethylallyladenine 5'-monophosphate(1-) residue at 37
References, PMID: 24126054, 24901367
Follows, from another pathway: TRNT1 polymerizes CCA at the 3' end of pre-tRNA

(9) TRMT10C:HSD17B10 (TRMT10C:SDR5C1) methylates adenosine-9 in tRNA yielding 1-methyladenosine-9
Equation: SAM + tRNA containing A-9 => tRNA containing 1-methylA-9 + SAH
Location: mitochondrial matrix
Catalyst: mtRNase P, tRNA (adenine(9)-N1)-methyltransferase activity (active unit: TRMT10C:SDR5C1) (EC 2.1.1.218)
TRMT10C of TRMT10C:HSD17B10 (TRMT10C:SDR5C1), a subcomplex of the mitochondrial RNase P complex, methylates the 1 position of adenosine-9 in mitochondrial tRNAs (Vilardo et al. 2012). 14 of 22 mitochondrial tRNAs have an A9 residue. Methylation of A9 appears to be important for correct folding of tRNA (Helm et al. 1998). Mutations in the HSD17B10 (SDR5C1) dehydrogenase subunit of RNase P impair dehydrogenation, tRNA methylation, and tRNA processing, causing HSD10 disease, which is characterized by progressive neurodegeneration and cardiomyopathy (Vilardo and Rossmanith 2015).
References, PMID: 9512533, 25925575, 23042678
Follows, from another pathway: SLC25A26 exchanges cytosolic AdoMet for mitochondrial AdoHcy; TRNT1 polymerizes CCA at the 3' end of pre-tRNA

Members (12): GTPBP3, HSD17B10, MT-TS1, MTO1, OSGEPL1, PRORP, PUS1, TRIT1, TRMT10C, TRMT61B, TRMU, YRDC

Name of the pathway: tRNA modification in the mitochondrion
Reactome R-HSA-6787450; GO: mitochondrial tRNA modification (GO:0070900)

Parent pathway: tRNA processing

The 22 tRNAs encoded by the mitochondrial genome are modified in the mitochondrial matrix by enzymes encoded in the nucleus and imported into mitochondria (reviewed in Suzuki et al. 2011, Salinas-Giege et al. 2015). Some enzymes such as PUS1 and TRIT1 are located in more than one compartment and modify both mitochondrial tRNAs and cytosolic tRNAs. Other enzymes such as MTO1, TRMU, and TRMT61B are exclusively mitochondrial.
Modifications near the anticodon and near the 3' end of tRNAs tend to affect interaction of the tRNA with mRNA within ribosomes and with tRNA synthetases, respectively. Modifications in other regions, typically in the "core" of the tRNA tend to affect folding and stability of the tRNA (reviewed in Hou et al. 2015). The unusual modification 5-taurinomethyl-2-thiouridine-34 in the anticodon of at least 3 tRNAs is found only in mammalian mitochondria and mutations that affect the responsible biosynthetic enzymes (GTPBP3, MTO1, TRMU) cause mitochondrial dysfunction and disease (reviewed in Torres et al. 2014).
References, PMID: 25734984, 24581449, 25780173, 21910628